Pathway: trichothecene biosynthesis
Organism: Fusarium acaciae-mearnsii

Class: Sesquiterpene biosynthesis

Member: Trichodiene synthase, gene TRI5, UniProt Q7LJR6, EC 4.2.3.6
  (2E,6E)-farnesyl diphosphate = trichodiene + diphosphate [RHEA:12052]
  Function: TS is a member of the terpene cyclase group of enzymes. It catalyzes the isomerization and cyclization of farnesyl pyro-phosphate to form trichodiene, the first cyclic intermediate in the biosynthetic pathway for trichothecenes. It serves to branch trichothecene biosynthesis from the isoprenoid pathway.
